microRNA: hsa-miR-548as-5p
Species: Homo sapiens
Database: miRTarBase
Content: experimentally tested microRNA to target interactions; genes are those of the organism named

Weak evidence from HITS-CLIP, PMID 19536157 (4):
- SETD7 (SET domain containing 7, histone lysine methyltransferase)
- SDAD1 (SDA1 domain containing 1)
- ZBTB37 (zinc finger and BTB domain containing 37)
- RYBP (RING1 and YY1 binding protein)

Weak evidence from HITS-CLIP, PMID 23313552 (5):
- AQP3 (aquaporin 3 (Gill blood group))
- ITGB8 (integrin subunit beta 8)
- MKI67 (marker of proliferation Ki-67)
- PCGF5 (polycomb group ring finger 5)
- SLC43A3 (solute carrier family 43 member 3)

Weak evidence from HITS-CLIP, PMID 23706177 (1):
- MTHFD1 (methylenetetrahydrofolate dehydrogenase, cyclohydrolase and formyltetrahydrofolate synthetase 1)

Weak evidence from HITS-CLIP, PMID 23824327 (7):
- CLDN16 (claudin 16)
- CTCFL (CCCTC-binding factor like)
- EBNA1BP2 (EBNA1 binding protein 2)
- KDM5A (lysine demethylase 5A)
- LYRM2 (LYR motif containing 2)
- PLEKHG7 (pleckstrin homology and RhoGEF domain containing G7)
- PRKG2 (protein kinase cGMP-dependent 2)

Weak evidence from HITS-CLIP, PMID 24906430 (1):
- SMIM15 (small integral membrane protein 15)

Weak evidence from HITS-CLIP, PMID 27418678 (3):
- ZNF395 (zinc finger protein 395)
- MYO18A (myosin XVIIIA)
- AKAP11 (A-kinase anchoring protein 11)

Weak evidence from PAR-CLIP, PMID 20371350 (31):
MAP2K1, RCC2, COMMD3-BMI1, PRRC1, GRPEL2, KIF3A, LEPROT, RAB8B, SLC67A2, VDAC2, THRAP3, YAP1, CBX3, ZNF724, ZBTB43, BBS10, ZWINT, PLAGL2, TNIP2, KIAA1586, HSP90AA1, NHS, CCDC80, TBC1D13, FOXK1,
MSANTD4, CLDN12, MPZL1, BMI1, BACH1, KHSRP

Weak evidence from PAR-CLIP, PMID 21572407 (51):
ABHD5 ACSM2B ANGPTL3 ATP5MC3 CHEK2 CRNKL1 DR1 ENPP5 ESYT1 FAM135A FAM53C FOXN2 G3BP1 GIMAP4 GPC4 GPR27 H2BC5 HMGN2 HOXA13 HPRT1 KATNAL1 KLF7 KLHL28 KLRC3 KPNA1
LIPA MAP2K4 METTL8 MKLN1 PARP15 PCMTD1 PDE12 PEX7 PRELID1 PTBP1 PTP4A1 RGPD4 RPL7L1 SH3BGRL SIK1 SIX4 SLC35D4 SLC5A3 SPC25 SPCS3 SYNCRIP UBE2D2 UBE2H WBP4 XIAP
XKR9

Weak evidence from PAR-CLIP, PMID 22012620 (16):
HMBOX1, EFNA5, PANX1, ETNK1, GDE1, SLC9A4, PAFAH1B2, SHISA9, ARL13B, IKZF5, FRY, TMEM41B, CCNB1, RBM4B, CSE1L, RAB32

Weak evidence from PAR-CLIP, PMID 22100165 (17):
NEK7 SAMD8 MCC PTCHD1 FEM1C PLET1 PRPS1L1 ZNF207 ZNF562 SEM1 TM6SF1 GTF2H5 ZDHHC21 VLDLR NECTIN3 MRPS5 ZNRF2

Weak evidence from PAR-CLIP, PMID 22291592 (1):
- ZBTB20 (zinc finger and BTB domain containing 20)

Weak evidence from PAR-CLIP, PMID 23446348 (16):
- ACTN4 (actinin alpha 4)
- ANP32B (acidic nuclear phosphoprotein 32 family member B)
- BRIX1 (biogenesis of ribosomes BRX1)
- CYP20A1 (cytochrome P450 family 20 subfamily A member 1)
- DDIT4 (DNA damage inducible transcript 4)
- GRM5 (glutamate metabotropic receptor 5)
- LRRC55 (leucine rich repeat containing 55)
- MTHFD2 (methylenetetrahydrofolate dehydrogenase (NADP+ dependent) 2, methenyltetrahydrofolate cyclohydrolase)
- NPM3 (nucleophosmin/nucleoplasmin 3)
- POLR1B (RNA polymerase I subunit B)
- RSBN1 (round spermatid basic protein 1)
- TM9SF3 (transmembrane 9 superfamily member 3)
- TRA2B (transformer 2 beta homolog)
- YOD1 (YOD1 deubiquitinase)
- ZNF154 (zinc finger protein 154)
- ZNF711 (ZFX family zinc finger ZNF711)

Weak evidence from PAR-CLIP, PMID 23592263 (20):
- AGO2 (argonaute RISC catalytic component 2)
- ALG9 (ALG9 alpha-1,2-mannosyltransferase)
- ANKEF1 (ankyrin repeat and EF-hand domain containing 1)
- CEP120 (centrosomal protein 120)
- DDB1 (damage specific DNA binding protein 1)
- ERH (ERH mRNA splicing and mitosis factor)
- FAM3C (FAM3 metabolism regulating signaling molecule C)
- GTPBP2 (GTP binding protein 2)
- IL6ST (interleukin 6 cytokine family signal transducer)
- IPMK (inositol polyphosphate multikinase)
- KIF2C (kinesin family member 2C)
- KLHL11 (kelch like family member 11)
- MDFIC (MyoD family inhibitor domain containing)
- MTMR6 (myotubularin related protein 6)
- PEG10 (paternally expressed 10)
- PHB2 (prohibitin 2)
- SMAD5 (SMAD family member 5)
- XRCC6 (X-ray repair cross complementing 6)
- YWHAE (tyrosine 3-monooxygenase/tryptophan 5-monooxygenase activation protein epsilon)
- ZBTB38 (zinc finger and BTB domain containing 38)

Weak evidence from PAR-CLIP, PMID 24398324 (14):
- CAPZA1 (capping actin protein of muscle Z-line subunit alpha 1)
- CDC50B (cell division cycle 50 P4-ATPase accessory subunit B)
- CDK4 (cyclin dependent kinase 4)
- CELSR3 (cadherin EGF LAG seven-pass G-type receptor 3)
- CLIP1 (CAP-Gly domain containing linker protein 1)
- INHBA (inhibin subunit beta A)
- PTBP2 (polypyrimidine tract binding protein 2)
- SMG1 (SMG1 nonsense mediated mRNA decay associated PI3K related kinase)
- SPPL2A (signal peptide peptidase like 2A)
- SPRYD4 (SPRY domain containing 4)
- SVOP (SV2 related protein)
- TRIM37 (tripartite motif containing 37)
- UBE2D1 (ubiquitin conjugating enzyme E2 D1)
- USP53 (ubiquitin specific peptidase 53)

Weak evidence from PAR-CLIP, PMID 26701625 (6):
- NACC2 (NACC family member 2)
- PKD1 (polycystin 1, transient receptor potential channel interacting)
- PPP1R18 (protein phosphatase 1 regulatory subunit 18)
- PTPN1 (protein tyrosine phosphatase non-receptor type 1)
- SDE2 (spliceosome associated SDE2)
- UHMK1 (U2AF homology motif kinase 1)

Weak evidence from PAR-CLIP, PMID 27292025 (6):
TPRA1, CDKL2, RDH11, RBMS2, ZMPSTE24, CD47
